Reaction: 3-hydroxypropanoyl-CoA + H2O = H(+) + CoA + 3-hydroxypropanoate
Mass and charge balanced.

The same reaction in each source database:
- BiGG: 3-Hydroxypropanoate + Coenzyme A + H+ = H2O H2O + 3-Hydroxypropionyl-CoA
- BiGG: Coenzyme A + H+ + 3-Hydroxypropanoate = H2O H2O + 3-Hydroxypropionyl-CoA
- KEGG: 3-Hydroxypropanoate + CoA <=> 3-Hydroxypropionyl-CoA + H2O
- MetaCyc: 3-hydroxypropanoyl-CoA + H2O => H+ + 3-hydroxypropanoate + coenzyme A
- SABIO-RK: Coenzyme A + 3-Hydroxypropanoate = H2O + 3-Hydroxypropanoyl-CoA
- ModelSEED: CoA + H+ + Hydracrylic acid = H2O + 3-Hydroxypropanoyl-CoA
- ModelSEED: H2O + 3-Hydroxypropanoyl-CoA = CoA + H+ + Hydracrylic acid
- VMH: Water + 3-hydroxypropanoyl-CoA(4-) => h + Coenzyme A + 3-hydroxypropionate

Names: 3-hydroxyisobutyryl-CoA hydrolase; 3-hydroxyisobutyryl-Coenzyme A hydrolase (mitochondrial); R03158; RXN-6384.m; RXN-6384.x
EC numbers: 3.1.2.4 (3-hydroxyisobutyryl-CoA hydrolase)
Source identifiers: BiGG 3HPCOAHYD, BiGG r0596, KEGG R03158, MetaCyc RXN-6384, SABIO-RK 2990, ModelSEED rxn02261, ModelSEED rxn28324, ModelSEED rxn28325, VMH 3HPCOAHYD, VMH r0596
MetaNetX MNXR190438
